Reaction: 1,2-Diacyl-sn-glycerol(16:0/20:5(5Z,8Z,11Z,14Z,17Z)) (MNXM1091517) + (9Z,12Z)-octadecadienoyl-CoA (MNXM735506) = Triacylglycerol (16:0/20:5(5Z,8Z,11Z,14Z,17Z)/18:2(9Z,12Z)) (MNXM1094181) + CoA (MNXM727276)
Not balanced or not checked.

The same reaction in each source database:
- BiGG: Coenzyme A + Triacylglycerol (16:0/20:5(5Z,8Z,11Z,14Z,17Z)/18:2(9Z,12Z)) = Linoleic coenzyme A + 1,2-Diacyl-sn-glycerol(16:0/20:5(5Z,8Z,11Z,14Z,17Z))

Names: Acyl-CoA: diacylglycerol acyltransferase (16:0/20:5(5Z,8Z,11Z,14Z,17Z)/18:2(9Z,12Z))

Source identifiers: BiGG ACOADAGAT_PALM_EPA_LNA_c
MetaNetX MNXR154318
